Type: phenotype
Organism: Homo sapiens

Curated causal relations that act on it:
SRC_kinase_family (protein family: LCK, FYN, YES1, LYN, HCK, FGR, SRC, FRK, BLK) up-regulates [this phenotype] (indirect).
  Evidence (PMID 16470226; Homo sapiens): So, the association of aggregated FcεRI with the preferentially activated LYN in lipid rafts might be sufficient to shift the equilibrium of FcεRI from a nonphosphorylated state to a phosphorylated state, thereby initiating FcεRI-mediated [this phenotype]

Regulated entity: Degranulation
Identifier: SIGNOR-PH92